terics
Xenopus laevis, Comparative Toxicogenomics Database, MeSH C021754

Interactions in context:
- [naphthalene co-treated with Ethylene Glycol co-treated with terics co-treated with Octoxynol] inhibits the reaction [Triiodothyronine results in increased expression of DIO3 mRNA] (PMID 33681995)
- [naphthalene co-treated with Ethylene Glycol co-treated with terics co-treated with Octoxynol] inhibits the reaction [Triiodothyronine results in increased expression of KLF9 mRNA] (PMID 33681995)
- [naphthalene co-treated with Ethylene Glycol co-treated with terics co-treated with Octoxynol] inhibits the reaction [Triiodothyronine results in increased expression of THRB mRNA] (PMID 33681995)
- [naphthalene co-treated with Ethylene Glycol co-treated with terics co-treated with Octoxynol] inhibits the reaction [Triiodothyronine results in decreased expression of TSHB mRNA] (PMID 33681995)

Effects on cell and tissue processes:
- [cumene co-treated with terics co-treated with Nonidet P-40 co-treated with Ethylene Glycol co-treated with n-butoxyethanol co-treated with naphthalene] results in decreased cellular response to virus, in Kidney (PMID 30011011)
- [[cumene co-treated with terics co-treated with Nonidet P-40 co-treated with Ethylene Glycol co-treated with n-butoxyethanol co-treated with naphthalene] results in decreased cellular response to virus] which results in decreased expression of TNF.L mRNA, in Kidney (PMID 30011011)
- [naphthalene co-treated with Ethylene Glycol co-treated with terics co-treated with Octoxynol] results in decreased metamorphosis, in Embryo, Nonmammalian (PMID 33681995)
- [cumene co-treated with terics co-treated with Nonidet P-40 co-treated with Ethylene Glycol co-treated with n-butoxyethanol co-treated with naphthalene] affects regulation of defense response to virus by host, in Kidney (PMID 30011011)
- [[cumene co-treated with terics co-treated with Nonidet P-40 co-treated with Ethylene Glycol co-treated with n-butoxyethanol co-treated with naphthalene] affects regulation of defense response to virus by host] which results in decreased expression of TNF.L mRNA, in Kidney (PMID 30011011)
- [naphthalene co-treated with Ethylene Glycol co-treated with terics co-treated with Octoxynol] affects regulation of T cell differentiation in thymus, in Embryo, Nonmammalian, Thymus Gland, Thymocytes (PMID 33681995)
- [naphthalene co-treated with Ethylene Glycol co-treated with terics co-treated with Octoxynol] results in decreased thyroid gland development, in Embryo, Nonmammalian, Thyroid Gland (PMID 33681995)
